MNXR170871: reaction in the MetaNetX namespace

Reaction: N(6)-(1-hydroxy-2-oxopropyl)-L-lysyl-[protein] (MNXM1090470) = L-lysyl-[protein] (MNXM1091310) + methylglyoxal (MNXM310)
Not balanced or not checked.

The same reaction in each source database:
- Rhea 57180: methylglyoxal + L-lysyl-[protein] = N(6)-(1-hydroxy-2-oxopropyl)-L-lysyl-[protein]
